Organism: Clostridium tetani E88
Source: RegPrecise 3
Regulator type: RNA regulatory element
Size: 2 genes in 2 operons
Method: comparative genomics reconstruction; positions are relative to the first gene's start codon

Regulated operons:
- asnS. Element: TTTAAAGACTATGAT... at -292 (score 103.9). Genes: asnS (CTC00143): Asparaginyl-tRNA synthetase (EC 6.1.1.22).
- asnA. Element: AAAAGACAGTGATGG... at -342 (score 108.8). Genes: asnA (CTC00781): Aspartate--ammonia ligase (EC 6.3.1.1).

Regulon: T-box(Asn) regulon
Biological process: Amino acid metabolism
Effector: Asn-tRNA
Regulator family: RF00230
Regulog: T-box(Asn) - Clostridiaceae
